Emerging role of PARP-1 and PARthanatos in ischemic stroke
Emerging role of PARP-1 and PARthanatos in ischemic stroke. Shuiqiao Liu, et al. J Neurochem. ;160(1):74-87. PMC9010225, F2

PARthanatos signaling pathway following ischemia and reperfusion. Following ischemia and reperfusion injury, the excess release of glutamate activates NMDA receptor (NMDAR) and causes extracellular calcium influx, which leads to nitric oxide (NO) production and reactive oxygen species (ROS, e.g., superoxide, hydrogen peroxide, and peroxynitrite (ONOO−)) generation. Peroxynitrite can directly damage DNA and causes PAPR-1 hyperactivation. PARP-1 uses NAD+ as the substrate to generate poly-ADP-ribose (PAR) and catalyzes the addition of PAR to different accept proteins (AC) including PARP-1 itself, which might lead to energy depletion. Then, free PAR and/or PARylated accept proteins are translocated from nucleus to mitochondria and trigger AIF release from mitochondria. AIF recruits MIF to the nucleus where MIF functions as a nuclease and cuts DNA into a large fragmentation leading to chromatinolysis and subsequent cell death. TRPM2 receptor (TRPM2R) is regulated by free intracellular PAR and may amplify PARthanatos signaling by increasing calcium influx. In contrast, poly(ADP-ribose) glycohydrolase (PARG) dynamically cleaves PAR into mono ADP-ribose, which suppresses PAR death signal. In addition, Iduna is a PAR-dependent E3 ligase and interferes with PARthanatos by blocking PAR-AIF cross talk

Automatic matches of the figure's words to Homo sapiens gene names (unchecked): TRPM2, MIF, PARG
Automatic matches of the figure's words to Mus musculus gene names (unchecked): Trpm2, Mif, ac, Parg
